# LAM1, Ysp1p (Saccharomyces cerevisiae S288c)

Lipid-related gene in the LIPID MAPS Proteome Database (LMP007198). Gene ID 856560. UniProt P38851.

Synonyms: -
GO component: integral component of membrane (IEA); mitochondrion (IDA)
Domains: Pleckstrin homology domain; Pleckstrin homology-like domain